Organism: Arabidopsis thaliana
Source: PlantGSEA

Genes (12):
AT1G01710, AT2G30720, AT4G00520, AT4G17470, AT4G17480, AT4G17483, AT5G47330, AT5G47340, AT5G47350, AT5G48370, DHNAT1, PHYLLO

Gene set: ACYL-COA_HYDROLYSIS
acyl-CoA hydrolysis
Collection: other
